# AMOT130-Lats2 complex

Organism: Mammalia
Source: CORUM
Cell line: HEK293T cells
Purification: coimmunoprecipitation
Reference: PMID 23791731

Subunits (2):
- AMOT: Angiomotin
- Lats2: Serine/threonine-protein kinase LATS2

Functions: hippo signaling
